Automatic matches of the figure's words to Homo sapiens gene names (unchecked): CAT, INSR, ATG5, ATG13, MTOR, TSC1, TSC2, SIRT1, SIRT6, PARP1

Caption: Proteins shown in yellow were checked for alteration of known PTMs. These proteins influence longevity in response to dietary restriction (DR) or DR mimetic drugs such as rapamycin, resveratrol, or metformin. The figure was largely adapted from KEGG pathways- Longevity Regulating Pathway, hsa04211. SIRT6 and other sirtuin effects which should also respond to NAD+ levels were also added. For a full description (including complete protein names) of pathway hsa04211 in KEGG, see https://www.genome.jp/dbget-bin/www_bget?map04211. Solid and dashed arrows signify direct and indirect effects respectively. +P, deAc, and mADPr signify phosphorylation, deacetylation, and mono-ADP-ribosylation.
Paper: Proteomics of long-lived mammals. Gregory Tombline, et al. Proteomics. ;20(5-6):e1800416-e1800416. PMC7117992, Figure 2
Pathway figure: Key longevity-regulating pathway proteins whose functions may be altered or enhanced by differential PTMs/proteoforms in long-lived species
